MNXR143577: flavanone,2-oxoglutarate:oxygen oxidoreductase (dehydrating)

Reaction: tricetin + CO2 + H(+) + succinate + H2O = 2-oxoglutarate + O2 + (2S)-dihydrotricetin
Mass and charge balanced.
Compounds:
- tricetin (MNXM1343; chebi:60045), C15H9O7, charge -1, SMILES O=C1C=C(C2=CC(O)=C(O)C(O)=C2)OC2=C1C(O)=CC([O-])=C2
- CO2 (MNXM13; chebi:16526), CO2, charge 0, SMILES O=C=O
- H(+) (MNXM1; mnx:PROTON), H, charge 1, SMILES [H+]
- succinate (MNXM25; chebi:30031), C4H4O4, charge -2, SMILES O=C([O-])CCC(=O)[O-]
- H2O (WATER; mnx:WATER), H2O, charge 0, SMILES [H]O[H]
- 2-oxoglutarate (MNXM1368744; chebi:16810), C5H4O5, charge -2, SMILES O=C([O-])CCC(=O)C(=O)[O-]
- O2 (MNXM735438; chebi:15379), O2, charge 0, SMILES O=O
- (2S)-dihydrotricetin (MNXM739729; chebi:48026), C15H12O7, charge 0, SMILES O=C1C[C@@H](C2=CC(O)=C(O)C(O)=C2)OC2=C1C(O)=CC(O)=C2
EC numbers: 1.14.11.22 (Transferred entry: 1.14.20.5); 1.14.20.5 (flavone synthase I)

The same reaction in each source database:
- KEGG R06551 (flavanone,2-oxoglutarate:oxygen oxidoreductase (dehydrating)): Pentahydroxyflavanone + 2-Oxoglutarate + Oxygen <=> Tricetin + Succinate + CO2 + H2O
- ModelSEED rxn04406 (flavanone,2-oxoglutarate:oxygen oxidoreductase (dehydrating); R06551): O2 + 2-Oxoglutarate + Dihydrotricetin = H2O + CO2 + Succinate + H+ + Tricetin
